CD177: pathway-derived functional interactions
Reactome functional interaction network. Organism: Homo sapiens.

- CD177 is functionally linked, without direction, to [same complex, shared input] PECAM1, PROCR.
- CD177 is functionally linked, without direction, to [same complex] PRTN3.